SH2D2A (SH2 domain containing 2A)
Signalling relations curated in SPIKE. Organism: Homo sapiens.

Interacts with: EGFR [PMID 16273093]; LCK (Y2H) [PMID 10553045, 17145710]; ERBB2 [PMID 16273093]; MAP3K2 [PMID 12070153]